Pathway: tetrahydrofolate interconversion
Organism: Sulfurovum sp. (strain NBC37-1)

Class: One-carbon metabolism

Member: Bifunctional protein FolD, gene folD (SUN_0665), UniProt A6Q815, EC 1.5.1.5, 3.5.4.9
  (6R)-5,10-methylene-5,6,7,8-tetrahydrofolate + NADP(+) = (6R)-5,10-methenyltetrahydrofolate + NADPH [RHEA:22812]
  (6R)-5,10-methenyltetrahydrofolate + H2O = (6R)-10-formyltetrahydrofolate + H(+) [RHEA:23700]
  Function: Catalyzes the oxidation of 5,10-methylenetetrahydrofolate to 5,10-methenyltetrahydrofolate and then the hydrolysis of 5,10-methenyltetrahydrofolate to 10-formyltetrahydrofolate.
  Evidence for the pathway: by sequence model
Member: Serine hydroxymethyltransferase, gene glyA (SUN_0477), UniProt A6Q7H8, EC 2.1.2.1
  (6R)-5,10-methylene-5,6,7,8-tetrahydrofolate + glycine + H2O = (6S)-5,6,7,8-tetrahydrofolate + L-serine [RHEA:15481]
  Cofactors: pyridoxal 5'-phosphate
  Location: Cytoplasm
  Evidence for the pathway: by sequence model
